Pathway figure: Overview of the ventral signaling pathway
Paper: Graded Dorsal and Differential Gene Regulation in the Drosophila Embryo. Gregory T. Reeves, et al. Cold Spring Harb Perspect Biol. 2009 Oct;1(4):a000836. PMC2773625, F1
Possible Drosophila melanogaster genes, matched automatically to the figure's text: ea, snk, spz, gd, ndl, mt:ND1, Spn27A

Caption: Overview of the ventral signaling pathway. (A) Schematic of St. 10 egg chamber. The oocyte nucleus is located at the dorsoanterior cortex. Gurken, which is locally translated, is present in a protein gradient (green). (B) Cross section of schematic of St. 10 egg chamber. Gurken signaling (green) represses pipe expression (brown) in the follicle cells. (C) Schematic of syncytial blastoderm embryo. The ventral follicle cells, which had expressed pipe, deposit an unknown “chemical asymmetry” into the perivitelline space. (D) The chemical asymmetry results in a ventral-to-dorsal signaling gradient. (E) Cross section of schematic of syncytial blastoderm embryo. The signaling gradient is initially established within the perivitelline space, a small extracellular space between the embryo and an outer vitelline membrane. (F) Illustration of ventral signaling pathway in the early embryo. In the perivitelline space (PVS), a protease cascade (Ndl, Gd, Snk, Ea) eventually activates Spz, the ligand for the Toll receptor. The serine protease inhibitor, Spn27a, inhibits the activity of Ea. Activated Spz transduces the signal into the embryo through Toll, causing the degradation of Cactus and the nuclear translocation of the transcription factor Dorsal. The roles of Tube (T), Pelle (P), Weckle (W), and Myd88 (M) are relatively unknown, but participate in a signaling complex at the cytoplasmic tail of Toll.
